Pathway figure: Signaling pathways selected for the evaluation of the biological effects of essential oils
Paper: Differentiation of Essential Oils Using Nanofluidic Protein Post-Translational Modification Profiling. Yasuyo Urasaki, et al. Molecules. 2019 Jul;24(13):2383. PMC6651569, Figure 1

Caption: Signaling pathways selected for the evaluation of the biological effects of essential oils. (a) The mitogen-activated protein kinase (MAPK) signaling pathway that regulates cell growth and differentiation. EGF—epidermal growth factor; EGFR—epidermal growth factor receptor; FGF—fibroblast growth factor; FGFR—fibroblast growth factor receptor; SOS—guanine nucleotide exchange factors; RAS—small GTPases; serine/threonine-specific protein kinases; MEK1/2—mitogen-activated protein kinase kinase; ERK1/—extracellular signal-regulated kinase 1/2. (b) The pI3K/Akt/mTOR signaling pathway that regulates cell metabolism. IR—insulin receptor; pI3K—phosphoinositide 3-kinase; Akt—protein kinase B; mTOR—mammalian target of rapamycin; 4EBP1—eukaryotic translation initiation factor 4E-binding protein 1. (c) The JAK/STAT signaling pathway that regulates the cellular immune response. JAK—Janus kinase; STAT—signal transducer and activator of transcription protein. P—phosphate group; solid arrows—direct regulation; dashed arrows—indirect regulation via one or more intermediates. The right to use the DNA double helix illustration was purchased with the standard image license (honglouwawa/shutterstock.com).
